Transcriptome analysis on urea response mechanism in the process of ergosterol synthesis by Cordyceps cicadae
The transcriptome analysis on urea response mechanism in the process of ergosterol synthesis by Cordyceps cicadae. Qihui Su, et al. Sci Rep. 2021;11:10927. PMC8149685, F3

The pathway of ergosterol synthesized by C. cicadae.
